Pathway figure: T-cell metabolic network and TCR signaling
Paper: Regulating the discriminatory response to antigen by T-cell receptor. Kaustav Gangopadhyay, et al. Biosci Rep. 2022 Mar 31;42(3):BSR20212012. PMC8965820, F3

Caption: The naive and activated T cells are labeled. The resting naive T cells metabolize glucose primarily via the high energy-yielding mitochondrial oxidative phosphorylation pathway. On activation, the glucose uptake is enhanced due to up-regulation of GLUT1 expression. The cells switch to aerobic glycolysis and lipid oxidation to produce biosynthetic precursors, this enhancing cell growth and proliferation. The TCR signaling modules cross-talk with the glucose metabolism are shown.
